Organism: Rattus norvegicus
Source: CORUM 5.0

Subunits:
Gria2
Grip1
Nsg1

Complex: Nsg1-Glur2-Grip1 complex